ANGPTL4-LRP6-SDC2 complex
Homo sapiens, CORUM

ANGPTL4 as a Wnt signaling antagonist binds to syndecans and forms a ternary complex with the Wnt co-receptor Lipoprotein receptor-related protein 6 (LRP6). This protein complex is internalized via clathrin-mediated endocytosis and degraded in lysosomes, leading to attenuation of Wnt/beta-catenin signaling (PMID:29017031).

Functions: regulation of canonical Wnt signaling pathway
Cell line: HepG2 cells
Purification: pull down
Reference: PMID 29017031

Subunits (3):
- ANGPTL4 (angiopoietin like 4): Angiopoietin-related protein 4
- LRP6 (LDL receptor related protein 6): Low-density lipoprotein receptor-related protein 6
- SDC2 (syndecan 2): Syndecan-2
